Reaction: gly-L-gln [side 1] = gly-L-gln [side 2]
Mass and charge balanced. Transport between compartments.
Compounds:
- gly-L-gln (MNXM525979; seedM:cpd29691)

The same reaction in each source database:
- ModelSEED: gly-L-gln [inside] = gly-L-gln [outside]

Names: Dipeptide transport (gly-gln) (extracellular to periplasm); DIPEPGQtex; Dipeptide transport (gly-gln)

Source identifiers: ModelSEED rxn30279
MetaNetX MNXR179202
